Protein complexes predicted from mass spectrometry experiments, hu.MAP 3.0, confidence level 5 of 6 (1 is the highest)
Organism: Homo sapiens

Complex 10472.1: CDK2AP1, MTA2, MBD3, SMARCA1, TCF7, ERCC6, RBBP4, BPTF, CHD3, MTA1, CHD4, SHPRH, RBBP7, ZNF423, PWWP2B, GATAD2A, ZNF687, ZBTB2, BEND7, CHD5, ZNF296, MBD3L1, GATAD2B, ZNF592, HDAC2, ZNF521, ZNF512B, PWWP2A, MTA3, BCL11B, ZNF219, MBD2, TRPS1, ZNF639, SALL4, ZMYND8
Complex 10473.1: SCAMP3, TIMM17B, LTN1, RPN1, ATP1A1, SLC25A5, ATP2A2, ATP2B1, LMNB1, ATP5F1A, SSR4, SEC61B, SLC25A3, SLC7A5, SLC1A5, SLC35F6, SLC38A5, SLC39A7, YIPF5, ATP5MK, SFXN1, ATAD3A, TECR, SLC25A13
Complex 10475.1: TUBAL3, EML1, PLD2, DNAJA2, EML2, TUBB4A, TUBB, FAS, CAD, DNAJA1, ARL2, RPS27, TUBA1B, TUBA4A, TUBB4B, CDC42EP1, TUBB3, TUBB2A, CAPS, TUBB8, ZNG1F, RADX, EML6, NFXL1, TUBA1A, TTC5, TCP11L2, NUBPL, NEK9, MADD, TUBA1C, ZNG1A, TBCD, TUBB6, TUBB2B, TUBA4B, EML4, TCP11L1, NUBP2
Complex 10476.1: TNFRSF10A, TNFRSF10B, CFLAR, GPR3, CASP8, PROKR1, PCDHAC1
Complex 10477.1: TGFB1I1, PCDHGA12, PCDHGA7
Complex 10478.1: CIB2, TMC1, PARD3B
Complex 10479.1: NPC2, NUDT13, NANS
Complex 10480.1: RHBDL1, TCL1B, MAGI3
Complex 10481.1: ZNHIT1, TNFSF13, YEATS4, ACTL6A, MYC, RBP1, H2AZ1, MYCL, NR2C1, MBTD1, MORF4L2, VPS72, EPC2, FOXR1, FOXR2, SRCAP, JAZF1, PALB2, H2BC26, NOPCHAP1, BAHD1, KAT5, H2BC1, MRFAP1L1, EP400, ANP32E, DPCD, ACTR6, BRD8, EPC1, MEAF6, DMAP1, MRGBP, ING3, MORF4L1, CFDP1, RUVBL2, RUVBL1, TRRAP, MRFAP1
Complex 10482.1: SHMT2, BRCC3, ABRAXAS2, TNS3, ABRAXAS1, C9orf85, DEF6, BABAM1, BABAM2
Complex 10483.1: PMM2, ABCA9, PMM1
Complex 10484.1: TNNC2, CD300C, DTD1, CNPPD1, C9orf78
Complex 10485.1: GNS, IDS, CUL1, SUMF1, ENGASE, FBXO3, POLDIP2
Complex 10486.1: HBB, P69905, UPF3A, DKK2
Complex 10487.1: F5GYL9, FAM217B, NEU2
Complex 10488.1: SOCS3, RIC1, GTSF1, RGP1, ETNK2
Complex 10489.1: DIPK1A, DIPK1B, SUSD1
Complex 10490.1: SNX17, RHEX, PSD4, SEZ6L
Complex 10491.1: MECP2, NMNAT1, BAZ1A, NLE1
Complex 10492.1: PDE6D, UBL3, LMNA, LMNB1, RAB28, LMNB2, TBC1D10A, INPP5E, FBXO10
Complex 10493.1: FAM25A, ACP7, CERS3, NDRG1, IL36RN
Complex 10494.1: HSD17B7, PIGX, GCDH, ORAI1
Complex 10495.1: WNT11, MSMB, RNASE4, WNT16
Complex 10496.1: SRGAP2, AFDN, SRGAP1, MAP7D3, SIPA1
Complex 10497.1: SGSM1, ENTR1, ODAD1, CAMSAP3
Complex 10498.1: SCO2, CNP, ZFYVE19, NTPCR, VPS4A
Complex 10499.1: C6orf47, TACR1, TACR3, ADCY8, RDH14
Complex 10500.1: SH3PXD2B, WIPF3, C16orf96, WASL, ASAP2, WIPF1, NCK2, NCK1, CBL, GRB2, SOS2, TNK2, CBLB, NHS, PIK3AP1, GAREM2, WIPF2, ARAP1, DOK1, SEMA6A, GAREM1, ARHGEF10L
Complex 10501.1: P2RX6, TTR, HRG, KLK9
Complex 10502.1: SOCS2, SOCS7, SOCS5, LRRC41, XIRP1, LRRC28, SOCS4, ASB13, CUL5, PCMTD1, ASB2, TULP4, CISH, PCMTD2, RNF7, ASB1, WSB1
Complex 10503.1: LGALS8, PODXL, ITGB1, ITGA5, CSF3, ITGA2, LGALS3, PTPRG, ITGA3, FLT4, ITGA8, ITGA1, PTPRJ, ALCAM, NECTIN1, PTPRK, CD276, CSPG4, SDK1, KIAA0319L, KIAA1549, PLA2G2E, PTGFRN, MRC2, LNPEP, HEG1, ENPP4
Complex 10504.1: MAP1LC3B2, MX1, CHI3L2, RMP24, SAMD9, STEAP4, ITPKC, GSDMC, SSUH2
Complex 10505.1: PHF14, BMP10, CRYAA, RAI1, H2BC13, HMG20A, TREM1, TCF20, SFMBT1, CEP83
Complex 10506.1: ANXA8, ACADVL, DHRS4L2, DHRS4
Complex 10507.1: MYBPHL, TNFSF13, FASTKD3, DPCD, PLEKHA6
Complex 10508.1: IMPDH2, TMPRSS11A, TMEM70, ACSS1
Complex 10509.1: FAM171A2, PHLPP1, SDC3, EFNB2, EPHB3, EFNB1, DIP2A, PLEKHN1, DIP2B
Complex 10510.1: PON1, XDH, PON3
Complex 10511.1: TLDC2, ATP6V0E1, ATP6V1G1, ATP6AP2, RAPGEF3, ATP6V1G2, VDR, ATP6V1B1, ATP6V1B2, ATP6V1C1, ATP6V0C, ATP6V1E1, ATP6V1A, AQP5, ATP6V0D1, SLC14A1, TCIRG1, ATP6V1F, VMA21, KIAA2013, VMA12, ATP6V0D2, ATP6V1C2, NCOA7, ATP6V0A1, ATP6V1E2, ATP6V1G3, VMA22, ROGDI, ATP6V0A4, TBC1D24, DMXL1, ATP6V0A2, WDR7, ATP6V1D
Complex 10512.1: TCAP, CBX5, ATRX, CACNA1D, CHAF1A, CHAF1B, SUV39H2
